Pyridine nucleotide-disulfide oxidoreductase domain-containing protein 1 (gene PYROXD1, UniProt A7YVH9, BMDBP00901)

Organism: Bos taurus
Type: enzyme
EC: 1.6.99.1
General function: Involved in electron carrier activity
Specific function: Involved in cellular response to oxidative stress.

Associated metabolites
NADP; FAD